Mycobacterium tuberculosis (M
Activation of the Wnt Pathway by Mycobacterium tuberculosis: A Wnt–Wnt Situation. Tomás Villaseñor, et al. Front Immunol. 2017;8:50. PMC5285348, F5

Mycobacterium tuberculosis (M. tuberculosis) inhibits tumor necrosis factor (TNF) through the Wnt pathway in a paracrine and autocrine manner. Wnt5, Wnt6, and pro-inflammatory cytokines are induced in macrophages in response to mycobacterial infection. Secreted Wnt5 and Wnt6 are recognized by FZD receptors expressed on the cell surface of neighboring macrophages, impairing TNF and IL-12 expression. Additionally, TNF released by the M. tuberculosis-infected macrophages promotes FZD1 expression in neighboring macrophages, rendering them susceptible to Wnt3 actions, which inhibits TNF expression.

Text mining of the figure suggests these Homo sapiens genes: TNF, FZD1, TLR4, WNT6, MYD88, WNT3, CTNNB1
